L-arginine degradation XIV (oxidative Stickland reaction) (MetaCyc pathway; reactions matched in BKMS-react)

- amino-acid racemase (EC 5.1.1.10) [Escherichia coli K-12 ygeA; Bacillus subtilis subsp. subtilis str. 168 racX]; ornithine racemase (EC 5.1.1.12); lysine racemase (EC 5.1.1.5); arginine racemase (EC 5.1.1.9): L-ornithine = D-ornithine
   note: natural substrates
   ids: KEGG R00672; MetaCyc ORNITHINE-RACEMASE-RXN; BRENDA BR165
- ornithine carbamoyltransferase (EC 2.1.3.3) [Homo sapiens OTC; Mus musculus Otc; Saccharomyces cerevisiae S288C ARG3; Escherichia coli K-12 argI, argF; Arabidopsis thaliana OTC; Bacillus subtilis subsp. subtilis str. 168 argF]; putrescine carbamoyltransferase (EC 2.1.3.6); agmatine deiminase (EC 3.5.3.12) [Arabidopsis thaliana AIH]: carbamoyl phosphate + L-ornithine = phosphate + L-citrulline
   note: natural substrates
   ids: KEGG R01398; MetaCyc ORNCARBAMTRANSFER-RXN; SABIO-RK 98; BRENDA BR43950,BS140887
- protein-arginine deiminase (EC 3.5.3.15) [Homo sapiens PADI1, PADI2, PADI3, PADI4; Mus musculus Padi1, Padi2, Padi3, Padi4]; arginine deiminase (EC 3.5.3.6): L-arginine + H2O = L-citrulline + NH3
   note: natural substrates
   ids: KEGG R00552; MetaCyc ARGININE-DEIMINASE-RXN; SABIO-RK 97; BRENDA BR22730,BS369889
- 2-amino-4-oxopentanoate thiolase (EC 2.3.1.263): acetyl-CoA + D-alanine = CoA + (2R)-2-amino-4-oxopentanoate
   note: natural substrates
   ids: KEGG R00399; MetaCyc AKPTHIOL-RXN; BRENDA BR49308,BS407182
- D-ornithine 4,5-aminomutase (EC 5.4.3.5): D-ornithine = (2R,4S)-2,4-diaminopentanoate
   note: natural substrates
   ids: KEGG R02461; MetaCyc ORNMUTST-RXN; BRENDA BR29
- 2,4-diaminopentanoate dehydrogenase (EC 1.4.1.12); 2,4-diaminopentanoate dehydrogenase (NAD+) (EC 1.4.1.26); secondary-alkyl amine dehydrogenase [NAD(P)+] (EC 1.4.1.28): (2R,4S)-2,4-diaminopentanoate + H2O + NAD+ = (2R)-2-amino-4-oxopentanoate + NH3 + NADH + H+
   note: R04201 (NADP); natural substrates
   ids: KEGG R04200; MetaCyc 24-DIAMINOPENTANOATE-DEHYDROGENASE-RXN_WOP,RXN-18499; BRENDA BR36860_WOP,BS258906_WOP
Gene names in square brackets are Swiss-Prot proteins with that EC number.